Pathway: GMP biosynthesis
Organism: Staphylococcus aureus (strain JH9)

Class: Purine metabolism

Sub-pathway: GMP from XMP (L-Gln route)
Step 1 of 1: GMP synthase [glutamine-hydrolyzing], gene guaA (SaurJH9_0438), UniProt A5IPX0, EC 6.3.5.2
  XMP + L-glutamine + ATP + H2O = GMP + L-glutamate + AMP + diphosphate + 2 H(+) [RHEA:11680]
  Evidence for the pathway: by sequence model
